Text mining of the figure suggests these Homo sapiens genes: E2F1, NOTCH1, HDAC1, SUV39H1

Caption: Transcriptional regulation by E2F complexes modulates cell-cycle control, cell fate, and survival. Examples of known mechanisms where E2F complexes mediate the transcriptional regulation required for proper cell development. E2F1 recruits the acetyltransferase p300 to acetylate histones and promote the expression of genes involved in cell-cycle progression (; ). An unknown E2F repressor mediates the necessary recruitment of p107 to the promoter of Notch1 during neuronal development (). E2F4 mediates neuronal survival in adult neurons by recruiting a complex containing p130, HDAC1, and the methyltransferase Suv39H1 to the promoter of the proapoptotic gene B-Myb ().
Paper: Cell-Context Specific Role of the E2F/Rb Pathway in Development and Disease. Victoria A. Swiss, et al. Glia. ;58(4):377-390. PMC2882865, Fig. 2
Pathway figure: Transcriptional regulation by E2F complexes modulates cell-cycle control, cell fate, and survival
